Data on one enzyme class from the literature (BRENDA) (part 6 of 17)
Reaction: nucleoside triphosphate + RNAn = diphosphate + RNAn+1
Natural substrates and products in Severe acute respiratory syndrome coronavirus 2: nucleoside triphosphate + RNAn -> diphosphate + RNAn+1 (essential enzyme for viral RNA replication) [Jiang 2020]; nucleoside triphosphate + RNAn -> diphosphate + RNAn+1 [Wang 2020, Peng 2020, Agoni 2020, Baby 2020, Dangerfield 2020, Babadaei 2020, Gul 2020, Huang 2020, Pokhrel 2020, Chien 2020, Zhao 2020, Buonaguro 2020, Aftab 2020, Elfiky 2020, Shannon 2020, Hillen 2020, Chand 2020, Ju 2020, Yin 2020, Gao 2020]; nucleoside triphosphate + RNAn -> diphosphate + RNAn+1 (RNA-dependent RNA polymerase is a key enzyme which regulates the viral replication of SARS-CoV-2) [Arba 2020]; nucleoside triphosphate + RNAn -> diphosphate + RNAn+1 (the nsp12 (RdRp) is a central component of SARS-CoV-2 replication/transcription machinery. It catalyzes the synthesis of a complementary RNA strand using the virus RNA template with the assistance of nsp7 and nsp8 as cofactors) [Mouffouk 2020]; nucleoside triphosphate + RNAn -> diphosphate + RNAn+1 (key enzyme responsible for the SARS-CoV-2 replication process, catalyzes the synthesis of complementary minus strand RNA and genomic plus strand RNA. Identification of potential key agents for targeting RNA-dependent RNA polymerase of SARS-CoV-2 by integrated analysis and virtual drug screening) [Ao 2020]; nucleoside triphosphate + RNAn -> diphosphate + RNAn+1 (the enzyme plays a crucial role in SARS-CoV-2 replication) [Parvez 2020]; nucleoside triphosphate + RNAn -> diphosphate + RNAn+1 (the enzyme plas a key role in the replication of SARS-CoV-2) [Pormohammad 2021]
Substrates and products in Severe acute respiratory syndrome coronavirus 2: 2'-C-methyl-ATP + RNAn => diphosphate + RNAn+1 [Gordon 2020]; ara-ATP + RNAn => diphosphate + RNAn+1 [Gordon 2020]; ATP + RNAn => diphosphate + RNAn+1 [Gordon 2020]; CTP + RNAn => diphosphate + RNAn+1 [Gordon 2020]; dATP + RNAn => diphosphate + RNAn+1 [Gordon 2020]; remdesivir triphosphate + RNAn => diphosphate + RNAn 3'-remdesivir [Gordon 2020]; UTP + RNAn => diphosphate + RNAn+1 [Gordon 2020]; nucleoside triphosphate + RNAn -> diphosphate + RNAn+1 [Ahmad 2020, Jiang 2020, Peng 2020, Arba 2020, Mouffouk 2020, Ao 2020, Parvez 2020, Pormohammad 2021]; nucleoside triphosphate + RNAn -> diphosphate + RNAn+1 (cryo-EM structures of the SARS-CoV-2 RNA polymerase in complexes with RNA, before and after RNA translocation, reveals structural rearrangements that the RNA-dependent RNA polymerase (RdRp) nsp12 and its co-factors (nsp7 and nsp8) undergo to accommodate nucleic acid binding) [Wang 2020]; nucleoside triphosphate + RNAn SARS-CoV-2 core polymerase complex has less efficient activity for RNA synthesis and lower thermostability of individual subunits compared with SARSCoV; products: diphosphate + RNAn+1 [Peng 2020]; ATP + RNAn -> diphosphate + RNAn+1 [Dangerfield 2020]; remdesivir triphosphate + RNAn -> diphosphate + RNAn+1 (remdesivir triphosphate is effective in combating COVID-19 because it is a better substrate than ATP for the viral RNA-dependent RNA polymerase) [Dangerfield 2020]; UTP + RNAn -> diphosphate + RNAn+1 [Dangerfield 2020]
Cofactors in Severe acute respiratory syndrome coronavirus 2: GTP (GTP is crucial for the formation of the initiation complex during RNA replication. The 3D structure of the RdRp (RNA-dependent RNA polymerase) of SARS-CoV2 is modelled its probable GTP binding pocket in the active site is predicted) [Ahmad 2020]
Metals and ions in Severe acute respiratory syndrome coronavirus 2: Zn2+ (the study models potential Zn2+ binding to study models potential Zn binding to the enzyme (RdRp) and the 3CLpro. The Zn binding site is conserved between severe acute respiratory syndrome (SARS)-coronavirus (CoV) and SARS-CoV-2. The location of these sites may influence the enzymatic activity of the enzyme in COVID-19) [Pormohammad 2021]
Activators (+) in Severe acute respiratory syndrome coronavirus 2: nsp7 (the nsp12 (RdRp) catalyzes the synthesis of a complementary RNA strand using the virus RNA template with the assistance of nsp7 and nsp8 as cofactors) [Mouffouk 2020]; nsp8 (the nsp12 (RdRp) catalyzes the synthesis of a complementary RNA strand using the virus RNA template with the assistance of nsp7 and nsp8 as cofactors) [Mouffouk 2020]
Inhibitors (-) in Severe acute respiratory syndrome coronavirus 2: the high sequence conservation between SARS-CoV RNA-dependent RNA polymerase (RdRp) and SARS-CoV-2 RNA polymerase makes it very likely that any potent agents developed for the SARS-CoV RdRp will exhibit equal potency and efficacy on the SARS-CoV-2 enzyme [Morse 2020]; remdesivir triphosphate (the inhibitor causes a delayed chain termination at position i+3) [Gordon 2020]; remdesivir triphosphate (the structures of the enzyme in complex with RNA helical strands and remdesivir provide the structure details of RdRp inhibition by remdesivir. The inhibitor competes with the incorporation of nucleotide counterparts and inhibits transcription of viral RNA. The inhibition mechanism of remdesivir is a delayed chain termination of nascent viral RNA at i+3 position) [Jiang 2020]; remdesivir triphosphate (the inhibition mechanism of remdesivir triphosphate is inestigated through structural and kinetic analyses) [Wang 2020]; remdesivir [Arba 2020, Babadaei 2020, Hillen 2020]; remdesivir triphosphate (using pharmacophore models, three natural product hits SN00166900, SN00303170 and SN00359915 are identified which have lower binding energies than that of remdesivir triphosphate) [Arba 2020]; remdesivir (high-affinity and consistent molecular interactions with specific active site residues that anchor remdemsivir within the binding pocket for efficient binding. These residues are Asp452, Thr456, Arg555, Thr556, Val557, Arg624, Thr680, Ser681, and Ser682. Remdesivir binding induces minimal individual amino acid perturbations, subtly interferes with deviations of C-alpha atoms, and restricts the systematic transition of SARS-CoV-2 RNA-dependent RNA polymerase from the buried hydrophobic region to the surface-exposed hydrophilic region. A pharmacophore model based on the observed high-affinity interactions with SARSCoV-2 virus RNA-dependent RNA polymerase is mapped, which showcase the crucial functional moieties of remdesivir and is subsequently employed for virtual screening) [Agoni 2020]; afzelin (strong binding affinity to the enzyme (RdRp)) [Mouffouk 2020]; Astragalin (strong binding affinity to the enzyme (RdRp)) [Mouffouk 2020]; biorobin (strong binding affinity to the enzyme (RdRp)) [Mouffouk 2020]; fisetin (high affinities with the RNA-polymerase active site) [Mouffouk 2020]; kaempferol (strong binding affinity to the enzyme (RdRp)) [Mouffouk 2020]; Myricitrin (strong binding affinity to the enzyme (RdRp)) [Mouffouk 2020]
Inhibitors (-) in Severe acute respiratory syndrome coronavirus 2: quercetin (high affinities with the RNA-polymerase active site; strong binding affinity to the enzyme (RdRp)) [Mouffouk 2020]; quercetin-3'-O-glucuronide (better binding affinities than quercetin) [Mouffouk 2020]; quercetin-3'-O-sulfate (better binding affinities than quercetin) [Mouffouk 2020]; quercetin-3-O-glucoside (strong binding affinity to the enzyme (RdRp)) [Mouffouk 2020]; quercetin-3-O-glucuronide (better binding affinities than quercetin) [Mouffouk 2020]; quercetin-3-O-rutinoside (i.e. rutin, most active compared to all quercetin derivatives) [Mouffouk 2020]; quercetin-7-O-glucuronide (better binding affinities than quercetin) [Mouffouk 2020]; quercetin-7-O-sulfate (better binding affinities than quercetin) [Mouffouk 2020]; quercitrin (strong binding affinity to the enzyme (RdRp)) [Mouffouk 2020]; remdesivir triphosphate (effective in combating COVID-19 because it is a better substrate than ATP for the viral RNA-dependent RNA polymerase) [Dangerfield 2020]; conivaptan (binds to RNA-dependent RNA polymerase with high affinity) [Gul 2020]; eltrombopag (binds to RNA-dependent RNA polymerase with high affinity) [Gul 2020]; ergotamine (binds to RNA-dependent RNA polymerase with high affinity) [Gul 2020]; tipranavir (binds to RNA-dependent RNA polymerase with high affinity) [Gul 2020]; quinupristin (virtual screen identifies several drugs predicted to bind in the conserved RNA tunnel. Quinupristin is expected to bind across the RNA tunnel, blocking access from both sides and suggesting that it has the potential to arrest viral replication by preventing viral RNA synthesis. Quinupristin is an antibiotic that has been in clinical use for two decades and causes relatively minor side effects) [Pokhrel 2020]; alovudine triphosphate [Chien 2020]; azidothymidin triphosphate [Chien 2020]; carbovir triphosphate [Chien 2020]; sofosbuvir triphosphate [Chien 2020]; tenofovir triphosphate [Chien 2020]; sofosbuvir (the enzyme (RdRp) of the SARS-CoV-2 RNA virus represents the most optimal target for an antiviral drug. Linear amino acid sequence as well as molecule structure show the highest homology to RdRps of other positive-sense RNA viruses. It is highly predictable that an antiviral developed for an RNA virus with a genome of the same polarity (i.e. sofosbuvir for HCV) could have a higher inhibitory efficacy against the SARS-CoV-2, compared to antiviral developed for negative-sense RNA viruses) [Buonaguro 2020]
Inhibitors (-) in Severe acute respiratory syndrome coronavirus 2: galidesivir [Aftab 2020]; galidesivir (binds to the enzyme (SARS-CoV-2 RdRp) with binding energies comparable to native nucleotides, potent drugs against SARS-CoV-2) [Elfiky 2020]; IDX-184 (high potential to fight the SARS-CoV-2 strain specifically) [Elfiky 2020]; remdesivir (binds to the enzyme (SARS-CoV-2 RdRp) with binding energies comparable to native nucleotides, potent drugs against SARS-CoV-2) [Elfiky 2020]; ribavirin (binds to the enzyme (SARS-CoV-2 RdRp) with binding energies comparable to native nucleotides, potent drugs against SARS-CoV-2) [Elfiky 2020]; setrobuvir (high potential to fight the SARS-CoV-2 strain specifically) [Elfiky 2020]; sofosbuvir (binds to the enzyme (SARS-CoV-2 RdRp) with binding energies comparable to native nucleotides, potent drugs against SARS-CoV-2) [Elfiky 2020]; Tenofovir (binds to the enzyme (SARS-CoV-2 RdRp) with binding energies comparable to native nucleotides, potent drugs against SARS-CoV-2) [Elfiky 2020]; YAK (high potential to fight the SARS-CoV-2 strain specifically) [Elfiky 2020]; favipiravir (unusually high nucleotide incorporation rates and high error rates of SARS-CoV RNA-dependent-RNA-polymerase allow facile insertion of Favipiravir into viral RNA, provoking C-to-U and G-to-A transitions in the already low cytosine content SARS-CoV-2 genome) [Shannon 2020]; 3'-azido-3'-deoxythymidine triphosphate (incorporated by SARS-CoV RNA-dependent RNA polymerase (RdRp), and blocks further incorporation by the polymerase) [Ju 2020]; 3'-fluoro-3'-deoxythymidine triphosphate (incorporated by SARS-CoV RNA-dependent RNA polymerase (RdRp), and blocks further incorporation by the polymerase) [Ju 2020]; sofosbuvir triphosphate (sofosbuvir triphosphate is incorporated by SARS-CoV RNA-dependent RNA polymerase (RdRp), and blocks further incorporation by the polymerase. Sofosbuvir triphosphate is not incorporated by a host-like high-fidelity DNA polymerase) [Ju 2020]; remdesivir (cryo-electron microscopy structure of the SARS-CoV-2 RNA-dependent RNA polymerase, both in the apo form at 2.8 A resolution and in complex with a 50-base template-primer RNA and remdesivir at 2.5 A resolution. The complex structure reveals that the partial double-stranded RNA template is inserted into the central channel of the RNA-dependent RNA polymerase, where remdesivir is covalently incorporated into the primer strand at the first replicated base pair, and terminates chain elongation) [Yin 2020]
Inhibitors (-) in Severe acute respiratory syndrome coronavirus 2: cryo-electron microscopy structure of COVID-19 virus full-length nsp12 in complex with cofactors nsp7 and nsp8 at 2.9 A resolution provides a basis for the design of new antiviral therapeutics that target viral RNA-dependent RNA polymerase [Gao 2020]; remdesivir (cryo-electron microscopy structure of COVID-19 virus full-length nsp12 in complex with cofactors nsp7 and nsp8 at 2.9 A resolution. A comparative analysis model shows how remdesivir binds to this polymerase) [Gao 2020]
KM in Severe acute respiratory syndrome coronavirus 2: 0.000001 mM for CTP (pH 8, 30°C) [Gordon 2020]; 0.0000089 mM for remdesivir triphosphate (pH 8, 30°C) [Gordon 2020]; 0.00002 mM for UTP (pH 8, 30°C) [Gordon 2020]; 0.00003 mM for ATP (pH 8, 30°C) [Gordon 2020]; 0.0064 mM for 2'-C-methyl-ATP (pH 8, 30°C) [Gordon 2020]; 0.027 mM for dATP (pH 8, 30°C) [Gordon 2020]; 0.033 mM for ara-ATP (pH 8, 30°C) [Gordon 2020]; 0.053 mM for remdesivir triphosphate (pH 7.0, 37°C) [Dangerfield 2020]; 0.13 mM for UTP (pH 7.0, 37°C) [Dangerfield 2020]; 0.32 mM for ATP (pH 7.0, 37°C) [Dangerfield 2020]
kcat in Severe acute respiratory syndrome coronavirus 2: 240 s-1 for ATP (pH 7.0, 37°C) [Dangerfield 2020]; 308 s-1 for UTP (pH 7.0, 37°C) [Dangerfield 2020]; 680 s-1 for remdesivir triphosphate (pH 7.0, 37°C) [Dangerfield 2020]
kcat/KM in Severe acute respiratory syndrome coronavirus 2: 0.00074 mM-1 s-1 for ATP (pH 7.0, 37°C) [Dangerfield 2020]; 0.00129 mM-1 s-1 for remdesivir triphosphate (pH 7.0, 37°C) [Dangerfield 2020]; 0.0023 mM-1 s-1 for UTP (pH 7.0, 37°C) [Dangerfield 2020]
Function in Severe acute respiratory syndrome coronavirus 2: drug target (the high sequence conservation between SARS-CoV RNA-dependent RNA polymerase (RdRp) and SARS-CoV-2 RNA polymerase makes it very likely that any potent agents developed for the SARS-CoV RdRp will exhibit equal potency and efficacy on the SARS-CoV-2 enzyme) [Morse 2020]; drug target (important target for design of antiviral drugs against 2019-nCoV) [Dong 2020]; drug target (drug target for COVID-19) [Jiang 2020]; physiological function (essential enzyme for viral RNA replication) [Jiang 2020]; physiological function (RNA-dependent RNA polymerase is a key enzyme which regulates the viral replication of SARS-CoV-2) [Arba 2020]; physiological function (the nsp12 (RdRp) is a central component of SARS-CoV-2 replication/transcription machinery. It catalyzes the synthesis of a complementary RNA strand using the virus RNA template with the assistance of nsp7 and nsp8 as cofactors) [Mouffouk 2020]; drug target (FDA approved library of drugs are docked against the active site of the enzyme (RdRp) using Schrodinger's computer-aided drug discovery tools for in silico drug-repurposing. In molecular dynamics simulations, pitavastatin, ridogrel and rosoxacin displayed superior binding with the active site through Arg555 and Mg2+) [Baby 2020]; drug target (target for antiviral drugs) [Ao 2020]; physiological function (key enzyme responsible for the SARS-CoV-2 replication process, catalyzes the synthesis of complementary minus strand RNA and genomic plus strand RNA) [Ao 2020]; drug target (the enzyme plays a crucial role in SARS-CoV-2 replication, and thus could be a potential drug target. Comprehensive computational approaches including drug repurposing and molecular docking are employed to predict an effective drug candidate targeting RdRp of SARS-CoV-2. This study reveales that Rifabutin, Rifapentine, Fidaxomicin, 7-methyl-guanosine-5'-triphosphate-5'-guanosine and Ivermectin have a potential inhibitory interaction with RNA-dependent RNA polymerase (RdRp) of SARS-CoV-2 and could be effective drugs for COVID-19. Virtual screening of the compounds from ZINC database allow the prediction of two compounds (ZINC09128258 and ZINC09883305) with pharmacophore features that interact effectively with RdRp of SARSCoV-2, indicating their potentiality as effective inhibitors of the enzyme. Comparative structural analysis of protein-inhibitor complexes reveals that the amino acids Y32, K47, Y122, Y129, H133, N138, D140, T141, S709 and N781 are crucial for drug surface hotspot in the RdRp of SARS-CoV-2) [Parvez 2020]
Function in Severe acute respiratory syndrome coronavirus 2: physiological function (the enzyme plays a crucial role in SARS-CoV-2 replication) [Parvez 2020]; physiological function (the enzyme plays a key role in the replication of SARS-CoV-2) [Pormohammad 2021]; drug target (search for drugs that target RNA-dependent RNA polymerase (RdRp) by in silico screening of the U.S. Food and Drug Administration approved drug library. Well-tolerated and widely used drugs are selected for molecular dynamics simulations to evaluate drug-protein interactions and their persistence under physiological conditions. Eltrombopag, tipranavir, ergotamine, and conivaptan bind to the enzyme with high binding free energies) [Gul 2020]; drug target (systemic discussion of the pharmacological therapeutics targeting RNA-dependent RNA polymerase (RdRp)) [Huang 2020]; physiological function (essential enzyme of the coronaviral replication/transcription machinery. It catalyzes the synthesis of coronavirus RNA) [Huang 2020]; drug target (RNA-dependent RNA polymerase inhibitors are prospective therapeutics against SARS-CoV-2) [Pokhrel 2020]; physiological function (RNA-dependent RNA polymerase is a critical enzyme for coronavirus replication) [Pokhrel 2020]; drug target (SARS-CoV-2 polymerase is a key drug target for COVID-19) [Chien 2020]; drug target (the structural characteristics of the catalytic domain of the RNA-dependent RNA polymerase are explored using a computational pharmacology method. Ligand-binding characteristics of the binding site are determined using a receptor-ligand function-site interaction fingerprint strategy. Binding characteristics determined by this method help to rationalize RNA-dependent RNA polymerase-targeted drug discovery and provide insights into the specific binding mechanisms important for containing the SARS-CoV-2 virus) [Zhao 2020]; drug target (the enzyme (RdRp) of the SARS-CoV-2 RNA virus represents the most optimal target for an antiviral drug. Linear amino acid sequence as well as molecule structure show the highest homology to RdRps of other positive-sense RNA viruses. It is highly predictable that an antiviral developed for an RNA virus with a genome of the same polarity (i.e. Sofosbuvir for Hepatitis C virus) could have a higher inhibitory efficacy against the SARS-CoV-2, compared to antiviral developed for negative-sense RNA viruses) [Buonaguro 2020]; drug target (analysis of the enzyme as a potential therapeutic drug target using a computational approach. Targeting the RdRpactive sites, ASP760 and ASP761, by antiviral drugs could be a potential therapeutic option for inhibition of coronavirus RdRp, and thus viral replication. Target-based virtual screening and molecular docking results show that the antiviral Galidesivir and its structurally similar compounds show promise against SARS-CoV-2. CID123624208 and CID11687749 may be considered for in vitro and in vivo clinical trials) [Aftab 2020]
Function in Severe acute respiratory syndrome coronavirus 2: drug target (the viral RNA-dependent-RNA-polymerase (RdRp) is a target with polymerase inhibitors successfully used for the treatment of several viral diseases) [Shannon 2020]; drug target (cryo-electron microscopy structure of the SARS-CoV-2 RNA-dependent RNA polymerase provides insights into the mechanism of viral RNA replication and a rational template for drug design to combat the viral infection) [Yin 2020]
Variants in Severe acute respiratory syndrome coronavirus 2: A185V (mutation causes change in secondary structure) [Chand 2020]; A466V (mutation has no effect on secondary structure) [Chand 2020]; A97V (mutation causes change in secondary structure) [Chand 2020]; I201L (mutation has no effect on secondary structure) [Chand 2020]; L329I (mutation has no effect on secondary structure) [Chand 2020]; P323L (mutation causes change in secondary structure) [Chand 2020]; V880I (mutation has no effect on secondary structure) [Chand 2020]
Subunits in Severe acute respiratory syndrome coronavirus 2: a transition model from the nsp7-nsp8 hexadecameric primase complex to the nsp12-nsp7-nsp8 polymerase complex is proposed to provide clues for the understanding of the coronavirus transcription and replication machinery [Wang 2020]; More cryo-EM structure of SARS-CoV-2 nsp12-nsp7-nsp8 core polymerase complex. The structure of the SARS-CoV-2 nsp12-nsp7-nsp8 complex is determined at 3.7-A resolution. The SARSCoV-2 polymerase complex consists of the nsp12 catalytic subunit and nsp7-nsp8 cofactors [Peng 2020]; cryo-electron microscopy structure of the SARS-CoV-2 RdRp in an active form that mimics the replicating enzyme. The structure comprises the viral proteins non-structural protein 12 (nsp12), nsp8 and nsp7, and more than two turns of RNA template-product duplex. The active-site cleft of nsp12 binds to the first turn of RNA and mediates RdRp activity with conserved residues. Two copies of nsp8 bind to opposite sides of the cleft and position the second turn of RNA. Long helical extensions in nsp8 protrude along exiting RNA, forming positively charged sliding poles [Hillen 2020]; cryo-electron microscopy structure of COVID-19 virus full-length nsp12 in complex with cofactors nsp7 and nsp8 at 2.9 A resolution [Gao 2020]
Cloning in Severe acute respiratory syndrome coronavirus 2: SARS-CoV-2 nsp12 polymerase and nsp7-nsp8 cofactors are expressed using the baculovirus and Escherichia coli expression systems, respectively. The three protein subunits were mixed in vitro to constitute the core polymerase complex [Peng 2020]; co-expression of SARS-CoV-2 RNA-dependent RNA polymerase subunits with chaperones gives soluble expression in Escherichia coli [Dangerfield 2020]; expression of SARS-CoV-2 nsp12 in Sf9 cells. Expression of SARS-CoV-2 nsp7 and nsp8 in Escherichia coli [Chien 2020]; expression in Escherichia coli [Shannon 2020]; the SARS-CoV-2 nsp12 gene is codon-optimized for expression in insect cells. The SARS-CoV-2 nsp8 and nsp7 genes are codon-optimized for expression in Escherichia coli [Hillen 2020]
Temperature Stability [°C] in Severe acute respiratory syndrome coronavirus 2: lower thermostability of individual nsp7-8-12 subunits of SARS-CoV-2 core polymerase complex compared with SARS-CoV core polymerase complex [Peng 2020]

Enzyme: EC 2.7.7.48: RNA-directed RNA polymerase.
Protein in Severe acute respiratory syndrome coronavirus 2: i.e. SARS-CoV-2 [Morse 2020, Dong 2020]; rep (P0DTD1) (containing only nsp5, nsp7, nsp8, and nsp12; 2019-nCoV, SARS-CoV-2) [Gordon 2020]; rep (P0DTD1) (SARS-CoV-2) [Ahmad 2020]; rep (P0DTD1) (replicase polyprotein 1ab; SARS-CoV-2) [Jiang 2020, Wang 2020, Peng 2020, Arba 2020, Agoni 2020, Mouffouk 2020, Baby 2020, Ao 2020, Parvez 2020, Pormohammad 2021, Dangerfield 2020, Babadaei 2020, Gul 2020, Huang 2020, Pokhrel 2020, Chien 2020, Zhao 2020, Buonaguro 2020, Aftab 2020, Elfiky 2020, Shannon 2020, Hillen 2020, Chand 2020, Ju 2020, Yin 2020]; rep (P0DTD1) (replicase polyprotein 1ab; SARS-CoV-2) [Gao 2020]
Names used in Severe acute respiratory syndrome coronavirus 2: RDRP [Morse 2020, Dong 2020, Ahmad 2020, Jiang 2020, Wang 2020, Peng 2020, Arba 2020, Mouffouk 2020, Baby 2020, Ao 2020, Parvez 2020, Pormohammad 2021, Dangerfield 2020, Babadaei 2020, Gul 2020, Huang 2020, Pokhrel 2020, Chien 2020, Zhao 2020, Buonaguro 2020, Aftab 2020, Elfiky 2020, Shannon 2020, Chand 2020, Yin 2020]; RDRP [Gao 2020]; RNA-dependent RNA polymerase [Morse 2020, Ahmad 2020, Jiang 2020, Wang 2020, Arba 2020, Agoni 2020, Mouffouk 2020, Baby 2020, Ao 2020, Parvez 2020, Pormohammad 2021, Dangerfield 2020, Babadaei 2020, Gul 2020, Huang 2020, Pokhrel 2020, Chien 2020, Zhao 2020, Aftab 2020, Elfiky 2020, Shannon 2020, Hillen 2020, Chand 2020, Yin 2020, Gao 2020]; nsp12 [Dong 2020, Wang 2020, Mouffouk 2020, Huang 2020, Gao 2020]; RNA-directed RNA polymerase L [Gordon 2020]; SARSCoV-2 polymerase [Wang 2020]; SARSCoV-2-core polymerase complex [Peng 2020]; SARS-CoV-2 RNA polymerase [Buonaguro 2020]; SARS-CoV-2 RdRp [Hillen 2020]

References:
[Morse 2020] Morse, J.; Lalonde, T.; Xu, S.; Liu, W. Learning from the Past Possible urgent prevention and treatment options for severe acute respiratory infections caused by 2019-nCoV (2020), ChemBioChem, 21, 730-738 .
[Dong 2020] Dong, S.; Sun, J.; Mao, Z.; Wang, L.; Lu, Y.L.; Li, J. A guideline for homology modeling of the proteins from newly discovered betacoronavirus, 2019 novel coronavirus (2019-nCoV) (2020), J. Med. Virol., 92, 1542-1548.
[Gordon 2020] Gordon,C.J.; Tchesnokov,E.P.; Woolner, E.; Perry, J.K.; Feng,J.Y.; Porter, D.P.; Götte, M. Remdesivir is a direct-acting antiviral that inhibits RNA-dependent RNA polymerase from severe acute respiratory syndrome coronavirus 2 with high potency (2020), J. Biol. Chem., 295, 6785-6797 .
[Ahmad 2020] Ahmad, M.; Dwivedy, A.; Mariadasse, R.; Tiwari, S.; Kar, D.; Jeyakanthan, J.; Biswal, B.K. Prediction of small molecule inhibitors targeting the severe acute respiratory syndrome coronavirus-2 RNA-dependent RNA polymerase (2020), ACS Omega, 5, 18356-18366 .
[Jiang 2020] Jiang, Y.; Yin, W.; Xu, H.E. RNA-dependent RNA polymerase Structure, mechanism, and drug discovery for COVID-19 (2020), Biochem. Biophys. Res. Commun., 538, 47-53 .
[Wang 2020] Wang, Q.; Wu, J.; Wang, H.; Gao, Y.; Liu, Q.; Mu, A.; Ji, W.; Yan, L.; Zhu, Y.; Zhu, C.; Fang, X.; Yang, X.; Huang, Y.; Gao, H.; Liu, F.; Ge, J.; Sun, Q.; Yang, X.; Xu, W.; Liu, Z.; Yang, H.; Lou, Z.; Jiang, B.; Guddat, L.W.; Gong, P.; Rao, Z. Structural basis for RNA replication by the SARS-CoV-2 polymerase (2020), Cell, 182, 417-428.e13 .
[Peng 2020] Peng, Q.; Peng, R.; Yuan, B.; Zhao, J.; Wang, M.; Wang, X.; Wang, Q.; Sun, Y.; Fan, Z.; Qi, J.; Gao, G.F.; Shi, Y. Structural and biochemical characterization of the nsp12-nsp7-nsp8 core polymerase complex from SARS-CoV-2 (2020), Cell Rep., 31, 107774 .
[Arba 2020] Arba, M.; Wahyudi, S.T.; Brunt, D.J.; Paradis, N.; Wu, C. Mechanistic insight on the remdesivir binding to RNA-dependent RNA polymerase (RdRp) of SARS-cov-2 (2020), Comput. Biol. Med., 129, 104156 .
[Agoni 2020] Agoni, C.; Soliman, M.E.S. The binding of remdesivir to SARS-CoV-2 RNA-dependent RNA polymerase may pave the way towards the design of potential drugs for COVID-19 treatment (2020), Curr. Pharm. Biotechnol., 22, 1520-1537.
[Mouffouk 2020] Mouffouk, C.; Mouffouk, S.; Mouffouk, S.; Hambaba, L.; Haba, H. Flavonols as potential antiviral drugs targeting SARS-CoV-2 proteases (3CLpro and PLpro), spike protein, RNA-dependent RNA polymerase (RdRp) and angiotensin-converting enzyme II receptor (ACE2) (2020), Eur. J. Pharmacol., 891, 173759 .
[Baby 2020] Baby, K.; Maity, S.; Mehta, C.H.; Suresh, A.; Nayak, U.Y.; Nayak, Y. Targeting SARS-CoV-2 RNA-dependent RNA polymerase An in silico drug repurposing for COVID-19 (2020), F1000Res., 9, 1166 .
[Ao 2020] Ao, S.; Han, D.; Sun, L.; Wu, Y.; Liu, S.; Huang, Y. Identification of potential key agents for targeting RNA-dependent RNA polymerase of SARS-CoV-2 by integrated analysis and virtual drug screening (2020), Front. Genet., 11, 581668 .
[Parvez 2020] Parvez, M.S.A.; Karim, M.A.; Hasan, M.; Jaman, J.; Karim, Z.; Tahsin, T.; Hasan, M.N.; Hosen, M.J. Prediction of potential inhibitors for RNA-dependent RNA polymerase of SARS-CoV-2 using comprehensive drug repurposing and molecular docking approach (2020), Int. J. Biol. Macromol., 163, 1787-1797 .
[Pormohammad 2021] Pormohammad, A.; Monych, N.K.; Turner, R.J. Zinc and SARS-CoV-2 A molecular modeling study of Zn interactions with RNA-dependent RNA-polymerase and 3C-like proteinase enzymes (2021), Int. J. Mol. Med., 47, 326-334 .
[Dangerfield 2020] Dangerfield, T.L.; Huang, N.Z.; Johnson, K.A. Remdesivir is effective in combating COVID-19 because it is a better substrate than ATP for the viral RNA-dependent RNA polymerase (2020), iScience, 23, 101849 .
[Babadaei 2020] Babadaei, M.M.N.; Hasan, A.; Vahdani, Y.; Bloukh, S.H.; Sharifi, M.; Kachooei, E.; Haghighat, S.; Falahati, M. Development of remdesivir repositioning as a nucleotide analog against COVID-19 RNA dependent RNA polymerase (2020), J. Biomol. Struct. Dyn., 2020, 1-9 .
[Gul 2020] Gul, S.; Ozcan, O.; Asar, S.; Okyar, A.; Baris, I.; Kavakli, I.H. In silico identification of widely used and well-tolerated drugs as potential SARS-CoV-2 3C-like protease and viral RNA-dependent RNA polymerase inhibitors for direct use in clinical trials (2020), J. Biomol. Struct. Dyn., 39, 6772-6791.
[Huang 2020] Huang, J.; Song, W.; Huang, H.; Sun, Q. Pharmacological therapeutics targeting RNA-dependent RNA polymerase, proteinase and spike protein from mechanistic studies to clinical trials for COVID-19 (2020), J. Clin. Med., 9, 1131 .
[Pokhrel 2020] Pokhrel, R.; Chapagain, P.; Siltberg-Liberles, J. Potential RNA-dependent RNA polymerase inhibitors as prospective therapeutics against SARS-CoV-2 (2020), J. Med. Microbiol., 69, 864-873 .
[Chien 2020] Chien, M.; Anderson, T.K.; Jockusch, S.; Tao, C.; Li, X.; Kumar, S.; Russo, J.J.; Kirchdoerfer, R.N.; Ju, J. Nucleotide analogues as inhibitors of SARS-CoV-2 polymerase, a key drug target for COVID-19 (2020), J. Proteome Res., 19, 4690-4697 .
[Zhao 2020] Zhao, Z.; Bourne, P.E. Structural insights into the binding modes of viral RNA-dependent RNA polymerases using a function-site interaction fingerprint method for RNA virus drug discovery (2020), J. Proteome Res., 19, 4698-4705 .
[Buonaguro 2020] Buonaguro, L.; Tagliamonte, M.; Tornesello, M.L.; Buonaguro, F.M. SARS-CoV-2 RNA polymerase as target for antiviral therapy (2020), J. Transl. Med., 18, 185 .
[Aftab 2020] Aftab, S.O.; Ghouri, M.Z.; Masood, M.U.; Haider, Z.; Khan, Z.; Ahmad, A.; Munawar, N. Analysis of SARS-CoV-2 RNA-dependent RNA polymerase as a potential therapeutic drug target using a computational approach (2020), J. Transl. Med., 18, 275 .
[Elfiky 2020] Elfiky, A.A. Ribavirin, remdesivir, sofosbuvir, galidesivir, and tenofovir against SARS-CoV-2 RNA dependent RNA polymerase (RdRp) A molecular docking study (2020), Life Sci., 253, 117592 .
[Shannon 2020] Shannon, A.; Selisko, B.; Le, N.T.; Huchting, J.; Touret, F.; Piorkowski, G.; Fattorini, V.; Ferron, F.; Decroly, E.; Meier, C.; Coutard, B.; Peersen, O.; Canard, B. Rapid incorporation of Favipiravir by the fast and permissive viral RNA polymerase complex results in SARS-CoV-2 lethal mutagenesis (2020), Nat. Commun., 11, 4682 .
[Hillen 2020] Hillen, H.S.; Kokic, G.; Farnung, L.; Dienemann, C.; Tegunov, D.; Cramer, P. Structure of replicating SARS-CoV-2 polymerase (2020), Nature, 584, 154-156 .
[Chand 2020] Chand, G.B.; Banerjee, A.; Azad, G.K. Identification of novel mutations in RNA-dependent RNA polymerases of SARS-CoV-2 and their implications on its protein structure (2020), PeerJ, 8, e9492 .
[Ju 2020] Ju, J.; Li, X.; Kumar, S.; Jockusch, S.; Chien, M.; Tao, C.; Morozova, I.; Kalachikov, S.; Kirchdoerfer, R.N.; Russo, J.J. Nucleotide analogues as inhibitors of SARS-CoV polymerase (2020), Pharmacol. Res. Perspect., 8, e00674 .
[Yin 2020] Yin, W.; Mao, C.; Luan, X.; Shen, D.D.; Shen, Q.; Su, H.; Wang, X.; Zhou, F.; Zhao, W.; Gao, M.; Chang, S.; Xie, Y.C.; Tian, G.; Jiang, H.W.; Tao, S.C.; Shen, J.; Jiang, Y.; Jiang, H.; Xu, Y.; Zhang, S.; Zhang, Y.; Xu, H.E. Structural basis for inhibition of the RNA-dependent RNA polymerase from SARS-CoV-2 by remdesivir (2020), Science, 368, 1499-1504 .
[Gao 2020] Gao, Y.; Yan, L.; Huang, Y.; Liu, F.; Zhao, Y.; Cao, L.; Wang, T.; Sun, Q.; Ming, Z.; Zhang, L.; Ge, J.; Zheng, L.; Zhang, Y.; Wang, H.; Zhu, Y.; Zhu, C.; Hu, T.; Hua, T.; Zhang, B.; Yang, X.; Li, J.; Yang, H.; Liu, Z.; Xu, W.; Guddat, L.W.; Wang, Q.; Lou, Z.; Rao, Z. Structure of the RNA-dependent RNA polymerase from COVID-19 virus (2020), Science, 368, 779-782 .